Ortholog: heparan sulfate 6-O-sulfotransferase HS6ST2
KEGG ortholog K08102
Symbol: HS6ST2
EC: 2.8.2.-

[Pathways]
Glycosaminoglycan biosynthesis - heparan sulfate / heparin (map00534)

[Diseases]
X-linked syndromic intellectual developmental disorder (H00658)

[Functional classification]
KEGG Orthology (KO) > Brite Hierarchies > Protein families: metabolism > Glycosyltransferases
Glycosyltransferases > Unclassified > Sulfotransferases

[Genes in model organisms]
Homo sapiens (human): HS6ST2
Mus musculus (house mouse): Hs6st2
Rattus norvegicus (rat): Hs6st2
Danio rerio (zebrafish): hs6st2

[Cross-references]
GO: 0017095

[References]
Bink RJ et al. Heparan sulfate 6-o-sulfotransferase is essential for muscle development in zebrafish. J Biol Chem 278:31118-27 (2003) doi:10.1074/jbc.M213124200
